Pathway: phospholipid metabolism
Organism: Acidovorax sp. (strain JS42)

Class: Lipid metabolism

Member: Phosphate acyltransferase, gene plsX (Ajs_3281), UniProt A1WAX9, EC 2.3.1.274
  a fatty acyl-[ACP] + phosphate = an acyl phosphate + holo-[ACP] [RHEA:42292]
  Location: Cytoplasm
  Evidence for the pathway: by sequence model
